TRIM3-mediated ubiquitination of TLR3 leading to TLR3 activation (Human)
GO-CAM causal activity model. Organism: Homo sapiens.

Activities in causal order:
1. ubiquitin protein ligase activity, enabled by TRIM3 [direct assay: PMID 32878999]
   input: TLR3 [PMID 32878999]
   occurs in: Golgi apparatus [PMID 32878999]
   part of: protein K63-linked ubiquitination (part of positive regulation of toll-like receptor 3 signaling pathway) [PMID 32878999]
   indirectly positively regulates (+) step 2 (TLR3 pattern recognition receptor activity) [direct assay: PMID 32878999]

2. pattern recognition receptor activity, enabled by TLR3 [direct assay: PMID 16720699]
   input: TICAM1 [PMID 12471095]
   occurs in: early endosome [PMID 17982077]
   part of: toll-like receptor signaling pathway [PMID 18172197]
   directly positively regulates (+) step 3 (TICAM1 molecular adaptor activity) [direct assay: PMID 16720699]

3. molecular adaptor activity, enabled by TICAM1 [direct assay: PMID 12471095]
   occurs in: early endosome [PMID 17982077]
   part of: toll-like receptor signaling pathway [PMID 12471095]

Gene products: TICAM1, TLR3, TRIM3